# Terfenadine H1 Antihistamine Smooth Muscle Relaxation Action Pathway (SMP0174941, PW176627)

Organism: Homo sapiens
Category: Metabolite Pathway / Drug Action

## Description
Terfenadine is an antihistamine for the treatment of allergy symptoms. H1-antihistamines interfere with the agonist action of histamine at the H1 receptor and are administered to attenuate inflammatory process in order to treat conditions such as allergic rhinitis, allergic conjunctivitis, and urticaria. H1-antihistamines act on H1 receptors in T-cells to inhibit the immune response, in blood vessels to constrict dilated blood vessels, and in smooth muscles of lungs and intestines to relax those muscles. H1-antihistamines interfere with the agonist action of histamine at the H1 receptor and are administered to attenuate inflammatory process in order to treat conditions such as allergic rhinitis, allergic conjunctivitis, and urticaria. H1-antihistamines act on H1 receptors in T-cells to inhibit the immune response, in blood vessels to constrict dilated blood vessels, and in smooth muscles of lungs and intestines to relax those muscles. Allergies causes blood vessel dilation which causes swelling (edema) and fluid leakage. Terfenadine also inhibits the H1 histamine receptor on bronchiole smooth muscle myocytes. This normally activates the Gq signalling cascade which activates phospholipase C which catalyzes the production of Inositol 1,4,5-trisphosphate (IP3) and Diacylglycerol (DAG). Because of the inhibition, IP3 doesn't activate the release of calcium from the sarcoplasmic reticulum, and DAG doesn't activate the release of calcium into the cytosol of the endothelial cell. This causes a low concentration of calcium in the cytosol, and it, therefore, cannot bind to calmodulin.Calcium bound calmodulin is required for the activation of myosin light chain kinase. This prevents the phosphorylation of myosin light chain 3, causing an accumulation of myosin light chain 3. This causes muscle relaxation, opening up the bronchioles in the lungs, making breathing easier.

## Proteins
Protein kinase C alpha type (PRKCA, P17252); Myosin light chain kinase, smooth muscle (MYLK, Q15746); Histamine H1 receptor (HRH1, P35367); Voltage-dependent P/Q-type calcium channel subunit alpha-1A (CACNA1A, O00555); Voltage-dependent L-type calcium channel subunit beta-1 (CACNB1, Q02641); Voltage-dependent calcium channel subunit alpha-2/delta-2 (CACNA2D2, Q9NY47); Inositol 1,4,5-trisphosphate receptor type 1 (ITPR1, Q14643); Myosin light chain 3 (MYL3, P08590); Calmodulin-1 (CALM1, P0DP23); Phospholipase; Calmodulin; Kinase

## Genes in the diagram
GNAQ, PLCB1, PPP1CB

## Compounds and other labels in the diagram
Calcium; diacylglycerol; Histamine; Inhibition; Inositol 1,4,5-trisphosphate; Magnesium; Manganese; Phosphatidylinositol 4,5-bisphosphate; Protein; Terfenadine

## References
PMID 29126136, PMID 17139284, PMID 17016423, PMID 6387510, PMID 6385987, PMID 7925473, PMID 12508121, PMID 3417683, PMID 3357795, PMID 2789520, PMID 11118617, PMID 10760467, PMID 9628581, PMID 10198165